Carbon Monoxide
Sus scrofa, Comparative Toxicogenomics Database, MeSH D002248

Interactions in context:
- CAT protein inhibits the reaction [[Hypoxanthine co-treated with XDH protein] results in increased chemical synthesis of Carbon Monoxide] (PMID 21984542)
- chromium mesoporphyrin inhibits the reaction [[HMOX1 protein results in increased metabolism of Heme] which results in increased abundance of Carbon Monoxide] (PMID 16751286)
- [HMOX1 protein results in increased metabolism of Heme] which results in increased abundance of Carbon Monoxide (PMID 16751286)
- tin protoporphyrin IX inhibits the reaction [[HMOX1 protein results in increased metabolism of Heme] which results in increased abundance of Carbon Monoxide] (PMID 16751286)
- NFKBIA protein inhibits the reaction [Carbon Monoxide results in decreased susceptibility to TNF protein] (PMID 11880364)
- [Hypoxanthine co-treated with XDH protein] results in increased chemical synthesis of Carbon Monoxide (PMID 21984542)
- tempol inhibits the reaction [[Hypoxanthine co-treated with XDH protein] results in increased chemical synthesis of Carbon Monoxide] (PMID 21984542)
